Secondary metabolite biosynthesis in Trichoderma harzianum (Hypocrea lixii)

Class: Secondary metabolite biosynthesis

Member: Atrochrysone carboxylic acid decarboxylase, gene THAR02_07933, UniProt A0A0F9X418, EC 4.1.1.-
  (3R)-atrochrysone 2-carboxylate + H(+) => (3R)-atrochrysone + CO2 [RHEA:64264] PMID:31028901
  Evidence for the pathway: experimental (PMID:31028901)
Member: Hybrid PKS-NRPS synthetase thnA, gene thnA, UniProt A0A0G0AID6, EC 2.3.1.-, 6.3.2.-
  malate + 6 malonyl-CoA + acetyl-CoA + 2 AH2 + 2 S-adenosyl-L-methionine + 5 NADPH + 9 H(+) => trihazone A + 2 A + 2 S-adenosyl-L-homocysteine + 6 CO2 + 5 NADP(+) + 7 CoA + 6 H2O [RHEA:72015] PMID:33570538
  Function: Hybrid PKS-NRPS synthetase; part of the gene cluster that produces the tetronate natural products trihazones (PubMed:33570538). The PKS-NRPS synthetase thnA with the help of the trans-enoyl reductase thnE are responsible for the synthesis of the carboxylmethyl containing trihazone A (PubMed:33570538). The PKS portion of thnA synthesizes beta-keto-triene chain from one acetyl-CoA and 6 equivalents of malonyl-CoA, in collaboration with thnE, which selectively reduces the enoyl intermediate during the first and fourth iteration of the PKS (PubMed:33570538). The NRPS domain selects and activates malate, of which the alpha-hydroxyl group attacks the completed polyketide acyl-S-ACP chain to form the ester product (PubMed:33570538). Intramolecular Dieckmann cyclization catalyzed by the terminal reductase domain releases the product as trihazone A from the PKS-NPRS (PubMed:33570538). The pathway begins with the formation of trihazone A by the hybrid PKS-NRPS synthetase thnA and the trans-enoyl reductase thnE. Trihazone A is further decarboxylated by the 2-oxoglutarate-dependent dioxygenase thnC to produce trihazone D. The function of the FAD-dependent monooxygenase thnD has still to be identified (PubMed:33570538).
  Evidence for the pathway: experimental (PMID:33570538)
Member: 2-oxoglutarate-dependent dioxygenase thnC, gene thnC, UniProt A0A0F9ZXE3, EC 1.14.11.-
  trihazone A + 2-oxoglutarate + O2 + H(+) => trihazone D + succinate + 2 CO2 + H2O [RHEA:72019] PMID:33570538
  Cofactors: Fe(2+)
  Evidence for the pathway: experimental (PMID:33570538)
Member: Trans-enoyl reductase thnE, gene thnE, UniProt A0A0F9XJT1, EC 1.-.-.-
  malate + 6 malonyl-CoA + acetyl-CoA + 2 AH2 + 2 S-adenosyl-L-methionine + 5 NADPH + 9 H(+) => trihazone A + 2 A + 2 S-adenosyl-L-homocysteine + 6 CO2 + 5 NADP(+) + 7 CoA + 6 H2O [RHEA:72015] PMID:33570538
  Function: Trans-enoyl reductase; part of the gene cluster that produces the tetronate natural products trihazones (PubMed:33570538). The PKS-NRPS synthetase thnA with the help of the trans-enoyl reductase thnE are responsible for the synthesis of the carboxylmethyl containing trihazone A (PubMed:33570538). The PKS portion of thnA synthesizes beta-keto-triene chain from one acetyl-CoA and 6 equivalents of malonyl-CoA, in collaboration with thnE, which selectively reduces the enoyl intermediate during the first and fourth iteration of the PKS (PubMed:33570538). The NRPS domain selects and activates malate, of which the alpha-hydroxyl group attacks the completed polyketide acyl-S-ACP chain to form the ester product (PubMed:33570538). Intramolecular Dieckmann cyclization catalyzed by the terminal reductase domain releases the product as trihazone A from the PKS-NPRS (PubMed:33570538). The pathway begins with the formation of trihazone A by the hybrid PKS-NRPS synthetase thnA and the trans-enoyl reductase thnE. Trihazone A is further decarboxylated by the 2-oxoglutarate-dependent dioxygenase thnC to produce trihazone D. The function of the FAD-dependent monooxygenase thnD has still to be identified (PubMed:33570538).
  Evidence for the pathway: experimental (PMID:33570538)
